Candidate Homo sapiens genes, from OCR of the figure and alias matching: NGF, MAPK8, MAPK9, MAPK10, JUN, AKT1, AKT2, AKT3, MAPK3, MAPK1, TP53, TP63, TP73

Caption: Scheme summarizing proposed interactions between NGF signaling and apoptotic pathways. NGF induces at least three signals: the sustained activation of MAPK/ERK and Akt, and suppression of JNK and c-Jun phosphorylation. In the absence of NGF, JNK is activated, whereas ERK1/2 and Akt are inactivated. In the presence of NGF, araC treatment causes elevation of p53 and apoptosis without affecting NGF signaling. ERK1/2, however, suppresses signaling downstream of p53, thereby delaying apoptosis. Inhibition of the ERK pathway with PD98059 primarily eliminates this suppression, suggesting that the lack of ERK activity caused by NGF withdrawal may therefore account for the acceleration in the rate of apoptosis induced by araC.
Paper: A Role for MAPK/ERK in Sympathetic Neuron Survival: Protection against a p53-Dependent, JNK-Independent Induction of Apoptosis by Cytosine Arabinoside. Christopher N. G. Anderson, et al. J Neurosci. 1999 Jan 15;19(2):664-673. PMC6782192, F9
Pathway figure: Scheme summarizing proposed interactions between NGF signaling and apoptotic pathways
